MNXR160590: Poly 3 hydroxyalkanoate depolymerase C142

Reaction: C142 Medium chain length Polyhydroxyalkanoate (MNXM1092043) + H2O (WATER) = Pre existent Polyhydroxyalkanoate granule (MNXM1092425) + 3 hydroxy 5Z 8Z tetradecedienic acid (MNXM1092468)
Not balanced or not checked.

The same reaction in each source database:
- BiGG PHADPC142 (Poly 3 hydroxyalkanoate depolymerase C142): H+ + Pre existent Polyhydroxyalkanoate granule + 3 hydroxy  5Z 8Z  tetradecedienic acid = H2O H2O + C142 Medium chain length Polyhydroxyalkanoate
